EC 3.1.1.61: protein-glutamate methylesterase (BRENDA)

Protein:
- Escherichia coli, Rattus norvegicus, Salmonella enterica subsp. enterica serovar Typhimurium, Salmonella enterica subsp. enterica serovar Typhimurium ST89pGK2, Escherichia coli JM 109, Bacillus subtilis, Thermotoga maritima [Kehry 1984, Gagnon 1984, Snyder 1984, Simms 1985, Simms 1987, Krueger 1992, West 1995, Anand 1998, Goldman 1984, Veeraragavan 1989, Veeraragavan 1987, Djordjevic 1998, Hughes 2001, Saxl 2001, Anand 2002, Lybarger 1999, Barnakov 2001, Saulmon 2004, Bunn 2004, Banno 2004, Li 2006, Cho 2011]
- cheB (P07330); Escherichia coli [Endres 2006]

Reaction and mechanism:
- protein L-glutamate O5-methyl ester + H2O = protein L-glutamate + methanol (enzyme is not necessary for the aggregation of the chemoreceptor complex in vivo); Escherichia coli [Lybarger 1999]
- protein L-glutamate O5-methyl ester + H2O = protein L-glutamate + methanol (mechanism); Escherichia coli [Krueger 1992]
- protein L-glutamate O5-methyl ester + H2O = protein L-glutamate + methanol (mechanism of regulation of enzyme activity by the N-terminal domain); Salmonella enterica subsp. enterica serovar Typhimurium [Anand 1998]
- protein L-glutamate O5-methyl ester + H2O = protein L-glutamate + methanol (the enzyme is a response regulator protein in the bacterial chemotaxis two-component signal transduction pathway); Salmonella enterica subsp. enterica serovar Typhimurium [Hughes 2001, Saxl 2001, Anand 2002]
- protein L-glutamate O5-methyl ester + H2O = protein L-glutamate + methanol (the receptor pentapeptide-binding site is located at the juncture between the carboxyl-terminal end of alpha-5, the final piece of secondary structure in the regulatory domain, and the linker that connects the regulatory and catalytic domains); Escherichia coli [Barnakov 2001]

Natural substrates and products:
- cheB mutants show decreased clockwise and counterclockwise event durations and exhibits a significant increase in the flagellar switching frequencies; Bacillus subtilis [Saulmon 2004]
- demethylation of chemotactic membrane receptors; Salmonella enterica subsp. enterica serovar Typhimurium [Simms 1985, Anand 1998]
- enzyme catalyses hydrolysis of receptor glutamine or methylglutamate side-chains to glutamic acid; Salmonella enterica subsp. enterica serovar Typhimurium [West 1995]
- enzyme catalyses the hydrolysis of glutamyl-methyl esters in bacterial chemoreceptor proteins; Salmonella enterica subsp. enterica serovar Typhimurium, Escherichia coli, Escherichia coli JM 109 [Simms 1987, Krueger 1992]
- in eukaryotes the enzyme is possibly involved in leukocyte chemotaxis; Rattus norvegicus [Gagnon 1984]
- in prokaryotes it plays a crucial role in bacterial chemotaxis; Rattus norvegicus [Gagnon 1984]
- methylesterae CheB is involved in sensory adaption in bacterial chemotaxis; Escherichia coli [Li 2006]
- responsible for the demethylation of the methyl-accepting chemotaxis proteins; Salmonella enterica subsp. enterica serovar Typhimurium, Salmonella enterica subsp. enterica serovar Typhimurium ST89pGK2 [Snyder 1984]
- the regulation of activity of methylesterase CheB via phosphorylation is central to chemotactic adaption; Escherichia coli [Banno 2004]
- CheB + H2O -> ? (substrate Cheb is a chemoreceptor); Thermotoga maritima [Cho 2011]

Substrates and products:
- surfaces with differing electrostatic properties may reflect CheB regions that mediate protein-protein interaction, computational docking, overview; Thermotoga maritima [Cho 2011]
- the carboxyl-terminal linker is important for chemoreceptor function; Escherichia coli [Li 2006]
- methyl-accepting chemotaxis protein + H2O -> chemotaxis protein + methanol; Salmonella enterica subsp. enterica serovar Typhimurium, Salmonella enterica subsp. enterica serovar Typhimurium ST89pGK2, Bacillus subtilis [Snyder 1984, Goldman 1984]
- methylated adrenocorticotropic hormone + H2O -> adrenocorticotropic hormone; Rattus norvegicus [Veeraragavan 1989]
- methylated bovine gamma-globulin + H2O -> bovine gamma-globulin + methanol; Rattus norvegicus [Veeraragavan 1989]
- methylated calmodulin + H2O -> calmodulin + methanol; Rattus norvegicus [Veeraragavan 1989]
- methylated deaminated calmodulin + H2O -> deaminated calmodulin + methanol; Rattus norvegicus [Veeraragavan 1989]
- methylated follicle-stimulating hormone + H2O -> follicle-stimulating hormone + methanol; Rattus norvegicus [Veeraragavan 1989]
- methylated gelatin + H2O -> gelatin + methanol; Rattus norvegicus [Veeraragavan 1989]
- methylated growth hormone + H2O -> growth hormone + methanol; Rattus norvegicus [Veeraragavan 1989]
- methylated histones + H2O -> histones + methanol; Rattus norvegicus [Veeraragavan 1989]
- methylated luteinizing hormone + H2O -> luteinizing hormone + methanol; Rattus norvegicus [Veeraragavan 1989]
- methylated methyl-accepting chemotaxis protein + H2O -> methyl-accepting chemotaxis protein + methanol; Bacillus subtilis [Goldman 1984]
- methylated ovalbumin + H2O -> ovalbumin + methanol; Rattus norvegicus [Veeraragavan 1989]
- methylated prolactin + H2O -> prolactin + methanol; Salmonella enterica subsp. enterica serovar Typhimurium, Salmonella enterica subsp. enterica serovar Typhimurium ST89pGK2, Rattus norvegicus [Snyder 1984, Veeraragavan 1989]
- methylated seminal-plasma protein + H2O -> seminal-plasma protein + methanol; Rattus norvegicus [Veeraragavan 1989]
- methylated seminal-plasma proteins + H2O -> seminal-plasma protein + methanol; Rattus norvegicus [Veeraragavan 1989]
- ovalbumin methyl ester + H2O -> ovalbumin + methanol; Rattus norvegicus [Gagnon 1984, Veeraragavan 1989]
- several methylated protein substrates + H2O -> ?; Rattus norvegicus [Veeraragavan 1989]

Metals and ions:
- Ca2+ (as effective as Mg2+ in activation); Salmonella enterica subsp. enterica serovar Typhimurium [Snyder 1984]
- Mg2+ (divalent cation required); Salmonella enterica subsp. enterica serovar Typhimurium, Bacillus subtilis [Snyder 1984, Goldman 1984]
- Mg2+ (maximal activity with 1.1 mM Mg2+); Bacillus subtilis [Goldman 1984]
- Mg2+ (phosphorylation of intact enzyme requires Mg2+); Salmonella enterica subsp. enterica serovar Typhimurium [Anand 1998]

Inhibitors (-):
- the unphosphorylated regulator domain partially inhibits methylesterase; Salmonella enterica subsp. enterica serovar Typhimurium, Thermotoga maritima [Anand 2002]
- 2,4,6-Trinitrobenzene sulfonate; Salmonella enterica subsp. enterica serovar Typhimurium [Snyder 1984]
- 2-Hydroxy-5-nitrobenzyl bromide; Salmonella enterica subsp. enterica serovar Typhimurium [Snyder 1984]
- 5,5'-dithiobis(2-nitrobenzoate); Salmonella enterica subsp. enterica serovar Typhimurium [Snyder 1984]
- chymostatin; Rattus norvegicus [Veeraragavan 1987]
- D-Phe-Pro-Arg-H; Rattus norvegicus [Veeraragavan 1987]
- diethyl dicarbonate; Salmonella enterica subsp. enterica serovar Typhimurium [Snyder 1984]
- Divalent ions; Rattus norvegicus [Gagnon 1984]
- iodoacetamide; Salmonella enterica subsp. enterica serovar Typhimurium [Snyder 1984]
- iodoacetate; Salmonella enterica subsp. enterica serovar Typhimurium [Snyder 1984]
- leupeptin; Rattus norvegicus [Veeraragavan 1987]
- methyl methanothiosulfonate; Salmonella enterica subsp. enterica serovar Typhimurium [Snyder 1984]
- N-Acetylimidazole; Salmonella enterica subsp. enterica serovar Typhimurium [Snyder 1984]
- N-tert-Butoxycarbonyl-Gln-Leu-Lys-H; Rattus norvegicus [Veeraragavan 1987]
- NEM (slight); Salmonella enterica subsp. enterica serovar Typhimurium [Snyder 1984]
- P2 domain of histidine kinase (inhibition is decreased upon phosphorylation); Salmonella enterica subsp. enterica serovar Typhimurium [Anand 2002]
- pepstatin; Rattus norvegicus [Veeraragavan 1987]
- Phenylglyoxal; Salmonella enterica subsp. enterica serovar Typhimurium [Snyder 1984]
- SDS; Rattus norvegicus [Gagnon 1984]

Ki:
- 0.000035 mM for leupeptin (pH 6.0, 37°C); Rattus norvegicus [Veeraragavan 1987]
- 0.00054 mM for chymostatin (pH 6.0, 37°C); Rattus norvegicus [Veeraragavan 1987]
- 0.0025 mM for P2 domain of histidine kinase (pH 7.0, 25°C, in absence of phosphoramidate); Salmonella enterica subsp. enterica serovar Typhimurium [Anand 2002]
- 0.021 mM for P2 domain of histidine kinase (pH 7.0, 25°C, in presence of phosphoramidate); Salmonella enterica subsp. enterica serovar Typhimurium [Anand 2002]

KM:
- 0.00001 mM for methylated methyl-accepting chemotaxis protein (pH 7.0, 22°C); Bacillus subtilis [Goldman 1984]
- 0.0005 mM for methylated histone (pH 6.0, 37°C); Rattus norvegicus [Veeraragavan 1989]
- 0.0009 mM for methylated calmodulin (pH 6.0, 37°C); Rattus norvegicus [Veeraragavan 1989]
- 0.0013 mM for methylated gelatin (pH 6.0, 37°C); Rattus norvegicus [Veeraragavan 1989]
- 0.0016 mM for methylated deaminated calmodulin (pH 6.0, 37°C); Rattus norvegicus [Veeraragavan 1989]
- 0.0019 mM for methylated luteinizing hormone (pH 6.0, 37°C); Rattus norvegicus [Veeraragavan 1989]
- 0.0021 mM for methylated seminal-plasma protein (pH 6.0, 37°C); Rattus norvegicus [Veeraragavan 1989]
- 0.0024 mM for methylated follicle-stimulating hormone (pH 6.0, 37°C); Rattus norvegicus [Veeraragavan 1989]
- 0.0026 mM for methylated adrenocorticotropic hormone (pH 6.0, 37°C); Rattus norvegicus [Veeraragavan 1989]
- 0.0059 mM for ovalbumin methyl ester (pH 6.0, 37°C); Rattus norvegicus [Gagnon 1984]
- 0.0072 mM for methylated ovalbumin (pH 6.0, 37°C); Rattus norvegicus [Veeraragavan 1989]
- 0.015 mM for methyl-accepting chemotaxis protein (pH 7.0, 30°C); Salmonella enterica subsp. enterica serovar Typhimurium [Snyder 1984]
- 0.0174 mM for methylated growth hormone (pH 6.0, 37°C); Rattus norvegicus [Veeraragavan 1989]
- 0.026 mM for methylated prolactin (pH 7.0, 30°C); Salmonella enterica subsp. enterica serovar Typhimurium [Snyder 1984]
- 0.063 mM for methylated bovine gamma-globulin (pH 6.0, 37°C); Rattus norvegicus [Veeraragavan 1989]

kcat:
- 0.00002-0.00056 s-1 for several methylated protein substrates; Rattus norvegicus [Veeraragavan 1989]
- 0.004 s-1 for methyl-accepting chemotaxis protein; Salmonella enterica subsp. enterica serovar Typhimurium [Snyder 1984]

Function:
- interaction mode between CheB and chemoreceptors, overview; Thermotoga maritima [Cho 2011]

Localisation:
- CheB localizes to a cell pole in presence of the chemoreceptor MCP, binding of the NL domain to the P2 domain targets methylesterase CheB to the polar signalling complex; Escherichia coli [Banno 2004]
- cytoplasm; Bacillus subtilis, Rattus norvegicus [Goldman 1984, Veeraragavan 1989]

Source tissue:
- brain; Rattus norvegicus [Gagnon 1984]
- kidney; Rattus norvegicus [Gagnon 1984, Veeraragavan 1989, Veeraragavan 1987]
- liver; Rattus norvegicus [Gagnon 1984]
- spermatozoon (from caput epididymidis, level declines more than 20fold during maturation as spermatozoa acquire motility and capacity to fertilize); Rattus norvegicus [Gagnon 1984]
- testis; Rattus norvegicus [Gagnon 1984]

Post-translational modification:
- phosphoprotein; Bacillus subtilis [Bunn 2004]
- phosphoprotein (In its unphosphorylated state, the regulatory domain inhibits enzyme activity of effector domain. Phosphorylation of the regulator domain leads to an enhancement of enzyme activity through a relief of inhibition and a stimulatory effect on catalysis.); Salmonella enterica subsp. enterica serovar Typhimurium, Thermotoga maritima [Anand 2002]
- phosphoprotein (enzyme is activated in vivo by phosphorylation of a single aspartate, Asp56, in its regulatory domain); Salmonella enterica subsp. enterica serovar Typhimurium [Saxl 2001]
- phosphoprotein (phosphorylation by phosphoramidate requires Mg2+, phosphorylation of the regulatory domain at Asp-56 results in a reorganization of the domain interface, allowing exposure of the active site to the receptor substrate and simultaneously stimulating methylesterase activity); Salmonella enterica subsp. enterica serovar Typhimurium [Anand 1998]
- phosphoprotein (phosphorylation causes subtle changes in solvent accessibility at the interdomain interface of enzyme); Salmonella enterica subsp. enterica serovar Typhimurium [Hughes 2001]
- phosphoprotein (the regulation of activity of methylesterase CheB via phosphorylation is central to chemotactic adaption); Escherichia coli [Banno 2004]

Variants:
- constructs of the N- and C-terminal domains and investigation of interaction between the isolated regulatory and effector domains of enzyme; Salmonella enterica subsp. enterica serovar Typhimurium, Thermotoga maritima [Anand 2002]
- A137T (3fold higher enzyme activity than wild-type enzyme in absence of phosphoramidate, in presence of phosphoramidate mutant and wild-type proteins show similar increase in enzyme activity); Salmonella enterica subsp. enterica serovar Typhimurium [Anand 1998]
- C207A (mutant retains at least 50% of the wild-type enzyme activity); Escherichia coli [Krueger 1992]
- C207A (mutation has no effect on enzyme activity); Salmonella enterica subsp. enterica serovar Typhimurium [Simms 1987]
- C207A/C309A (the double mutant retains at 70% of the wild-type enzyme activity); Escherichia coli [Krueger 1992]
- C207S/C309S (wild-type and mutant enzyme show significantly greater activity than the unphosphorylated proteins); Salmonella enterica subsp. enterica serovar Typhimurium [Saxl 2001]
- C309A (mutant retains at least 50% of the wild-type enzyme activity); Escherichia coli [Krueger 1992]
- C309A (mutation causes a complete loss of enzyme activity); Salmonella enterica subsp. enterica serovar Typhimurium [Simms 1987]
- D54N (mutation of aspartate phosphorylation site causes no loss of activity, provided the enzyme is sufficiently induced); Bacillus subtilis [Bunn 2004]
- D56C/C207S/C309S (the half-life of mutant-SPO3 is 28 days, the unphosphorylated wild-type and mutant enzyme show the same enzyme activities); Salmonella enterica subsp. enterica serovar Typhimurium [Saxl 2001]
- D56N (no activation of enzyme activity in the presence of phosphoramidate); Salmonella enterica subsp. enterica serovar Typhimurium [Anand 1998]
- DELTA1-140 (truncated enzyme form is active); Bacillus subtilis [Bunn 2004]
- G84V (mutation causes a complete loss of enzyme activity); Salmonella enterica subsp. enterica serovar Typhimurium [Simms 1987]
- H138R (2.5fold higher enzyme activity than wild-type enzyme in absence of phosphoramidate, in presence of phosphoramidate mutant and wild-type proteins show similar increase in enzyme activity); Salmonella enterica subsp. enterica serovar Typhimurium [Anand 1998]
- L153P (2fold higher enzyme activity than wild-type enzyme in absence of phosphoramidate, in presence of phosphoramidate mutant and wild-type proteins show similar increase in enzyme activity); Salmonella enterica subsp. enterica serovar Typhimurium [Anand 1998]
- R255W (4fold higher enzyme activity than wild-type enzyme in absence of phosphoramidate, in presence of phosphoramidate mutant and wild-type proteins show similar increase in enzyme activity); Salmonella enterica subsp. enterica serovar Typhimurium [Anand 1998]
- S164C (mutant has less than 2% of the wild-type activity); Escherichia coli [Krueger 1992]
- S173C (no release of methanol, even when induced); Bacillus subtilis [Bunn 2004]

Subunits:
- active site; Salmonella enterica subsp. enterica serovar Typhimurium [Simms 1987]
- enzyme may be a serine hydrolase; Escherichia coli [Krueger 1992]
- the CheB protein is composed of at least 2 structurally distinct proportions: a C-terminal catalytic domain, and a N-terminal region which modulates esterase activity; Salmonella enterica subsp. enterica serovar Typhimurium, Thermotoga maritima, Escherichia coli [Saxl 2001, Anand 2002, Barnakov 2001]
- the Thermotoga maritima CheB methylesterase domain has identical topology of a modified doubly-wound alpha/beta fold, but the CheB demethylation consensus sites of the chemoreceptors, the CheB substrate, are not uniquely conserved; Thermotoga maritima [Cho 2011]
- x * 37000, SDS-PAGE; Salmonella enterica subsp. enterica serovar Typhimurium [Snyder 1984, Simms 1985]
- monomer (* 31000 SDS-PAGE); Rattus norvegicus [Gagnon 1984]
- monomer (1 * 41000 SDS-PAGE); Bacillus subtilis [Goldman 1984]

Molecular weight:
- 31000 Da (gel filtration); Rattus norvegicus [Gagnon 1984]
- 37000 Da (x * 37000, SDS-PAGE); Salmonella enterica subsp. enterica serovar Typhimurium [Snyder 1984, Simms 1985]
- 41000 Da (gel filtration); Bacillus subtilis [Goldman 1984]

pH optimum:
- 4; Rattus norvegicus [Gagnon 1984]
- 5.5; Salmonella enterica subsp. enterica serovar Typhimurium [Snyder 1984]
- 6; Salmonella enterica subsp. enterica serovar Typhimurium [Anand 1998]
- 7.5; Bacillus subtilis [Goldman 1984]

Temperature optimum:
- 28 °C; Bacillus subtilis [Goldman 1984]
- 30 °C (assay at); Salmonella enterica subsp. enterica serovar Typhimurium [Simms 1985]
- 37 °C (assay at); Rattus norvegicus [Veeraragavan 1989]

Temperature range:
- 20-37 °C (50% of activity maximum at 20°C and 37°C, about 60% of activity maximum at 22°C); Bacillus subtilis [Goldman 1984]

pI:
- 4.45; Rattus norvegicus [Veeraragavan 1989]
- 4.45 (isoelectric focusing); Rattus norvegicus [Gagnon 1984]
- 9.3; Salmonella enterica subsp. enterica serovar Typhimurium [Snyder 1984]

pH stability:
- 2-10 (30 min, stable); Rattus norvegicus [Gagnon 1984]

Stability:
- maximal stability and low activity is observed in phosphate buffer at pH 7 with 50-100 mM added NaCl, while MES and low salt concentration afford minimum protection against inactivation; Salmonella enterica subsp. enterica serovar Typhimurium [Snyder 1984]
- stabilized by aqueous glycerol solution; Bacillus subtilis [Goldman 1984]

Storage:
- -20°C, 10 mM sodium acetate buffer, pH 4.35, 50% glycerol, 0.1 mM DTT, purified enzyme stable; Rattus norvegicus [Gagnon 1984]
- -70°C, stable for at least 1 month; Bacillus subtilis [Goldman 1984]
- 4°C, 10% glycerol, 0.04% sodium azide, stable for at least several months; Salmonella enterica subsp. enterica serovar Typhimurium [Snyder 1984]

Crystal structure:
- CheB methylesterase domain, X-ray diffraction structure determination and analysis at 2.2 A resolution; Thermotoga maritima [Cho 2011]
- crystal structure of the catalytic domain; Salmonella enterica subsp. enterica serovar Typhimurium [West 1995]
- the crystal structure model suggests a structural basis for phosphorylation-dependent activation of effector function; Salmonella enterica subsp. enterica serovar Typhimurium [Djordjevic 1998]

Cloning:
- expression in Escherichia coli; Salmonella enterica subsp. enterica serovar Typhimurium, Thermotoga maritima [Anand 1998, Anand 2002]
- expression of the N-terminally His6-tagged enzyme in Escherichia coli strain BL21(DE3); Thermotoga maritima [Cho 2011]

Purification:
- recombinant enzyme; Salmonella enterica subsp. enterica serovar Typhimurium, Thermotoga maritima [Anand 2002]
- recombinant N-terminally His6-tagged enzyme from Escherichia coli strain BL21(DE3) by nickel affinity chromatography and gel filtration; Thermotoga maritima [Cho 2011]
- strain ST89pGK2, plasmid bearing strain overproducing esterase and transferase; Salmonella enterica subsp. enterica serovar Typhimurium [Snyder 1984]

Names used:
- CheB; Bacillus subtilis, Escherichia coli [Saulmon 2004, Endres 2006]
- CheB methylesterase; Thermotoga maritima [Cho 2011]
- chemotaxis receptor McpB; Bacillus subtilis [Bunn 2004]
- methylesterase CheB; Escherichia coli [Banno 2004, Li 2006]

References:
[Kehry 1984] Kehry, M.R.; Doak, T.G.; Dahlquist, F.W. Stimulus-induced changes in methylesterase activity during chemotaxis in Escherichia coli (1984), J. Biol. Chem., 259, 11828-11835.
[Gagnon 1984] Gagnon, C.; Harbour, D.; Camato, R. Purification and characterization of protein methylesterase from rat kidney (1984), J. Biol. Chem., 259, 10212-10215.
[Snyder 1984] Snyder, M.A.; Stock, J.B.; Koshland, D.E. Carboxylmethyl esterase of bacterial chemotaxis (1984), Methods Enzymol., 106, 321-330.
[Simms 1985] Simms, S.A.; Keane, M.G.; Stock, J. Multiple forms of the CheB methylesterase in bacterial chemosensing (1985), J. Biol. Chem., 260, 10161-10168.
[Simms 1987] Simms, S.A.; Cornman, E.W.; Mottonen, J.; Stock, J. Active site of the enzyme which demethylates receptors during bacterial chemotaxis (1987), J. Biol. Chem., 262, 29-31.
[Krueger 1992] Krueger, J.K.; Stock, J.; Schutt, C.E. Evidence that the methylesterase of bacterial chemotaxis may be a serine hydrolase (1992), Biochim. Biophys. Acta, 1119, 322-326.
[West 1995] West, A.H.; Martinez-Hackert, E.; Stock, A.M. Crystal structure of the catalytic domain of the chemotaxis receptor methylesterase, CheB (1995), J. Mol. Biol., 250, 276-290.
[Anand 1998] Anand, G.S.; Goudreau, P.N.; Stock, A.M. Activation of methylesterase CheB: evidence of a dual role for the regulatory domain (1998), Biochemistry, 37, 14038-14047.
[Goldman 1984] Goldman, D.J.; Nettleton, D.O.; Ordal, G.W. Purification and characterization of chemotactic methylesterase from Bacillus subtilis (1984), Biochemistry, 23, 675-680.
[Veeraragavan 1989] Veeraragavan, K.; Gagnon, C. Mammalian protein methylesterase. Physical and enzymic properties (1989), Biochem. J., 260, 11-17.
[Veeraragavan 1987] Veeraragavan, K.; Gagnon, C. Leupeptin and chymostatin inhibit mammalian protein methylesterase activity (1987), Biochem. Biophys. Res. Commun., 142, 603-608.
[Djordjevic 1998] Djordjevic, S.; Goudreau, P.N.; Xu, Q.; Stock, A.M.; West, A.H. Structural basis for methylesterase CheB regulation by a phosphorylation-activated domain (1998), Proc. Natl. Acad. Sci. USA, 95, 1381-1386.
[Hughes 2001] Hughes, C.A.; Mandell, J.G.; Anand, G.S.; Stock, A.M.; Komives, E.A. Phosphorylation causes subtle changes in solvent accessibility at the interdomain interface of methylesterase CheB (2001), J. Mol. Biol., 307, 967-976.
[Saxl 2001] Saxl, R.L.; Anand, G.S.; Stock, A.M. Synthesis and Biochemical Characterization of a Phosphorylated Analogue of the Response Regulator CheB (2001), Biochemistry, 40, 12896-12903.
[Anand 2002] Anand, G.S.; Stock, A.M. Kinetic basis for the stimulatory effect of phosphorylation on the methylesterase activity of CheB (2002), Biochemistry, 41, 6752-6760.
[Lybarger 1999] Lybarger, S.R.; Maddock, J.R. Clustering of the chemoreceptor complex in Escherichia coli is independent of the methyltransferase CheR and the methylesterase CheB (1999), J. Bacteriol., 181, 5527-5529.
[Barnakov 2001] Barnakov, A.N.; Barnakova, L.A.; Hazelbauer, G.L. Location of the receptor-interaction site on CheB, the methylesterase response regulator of bacterial chemotaxis (2001), J. Biol. Chem., 276, 32984-32989.
[Saulmon 2004] Saulmon, M.M.; Karatan, E.; Ordal, G.W. Effect of loss of CheC and other adaptational proteins on chemotactic behaviour in Bacillus subtilis (2004), Microbiology, 150, 581-589.
[Bunn 2004] Bunn, M.W.; Ordal, G.W. Receptor conformational changes enhance methylesterase activity during chemotaxis by Bacillus subtilis (2004), Mol. Microbiol., 51, 721-728.
[Banno 2004] Banno, S.; Shiomi, D.; Homma, M.; Kawagishi, I. Targeting of the chemotaxis methylesterase/deamidase CheB to the polar receptor-kinase cluster in an Escherichia coli cell (2004), Mol. Microbiol., 53, 1051-1063.
[Li 2006] Li, M.; Hazelbauer, G.L. The carboxyl-terminal linker is important for chemoreceptor function (2006), Mol. Microbiol., 60, 469-479.
[Endres 2006] Endres, R.G.; Wingreen, N.S. Precise adaptation in bacterial chemotaxis through assistance neighborhoods (2006), Proc. Natl. Acad. Sci. USA, 103, 13040-13044.
[Cho 2011] Cho, K.H.; Crane, B.R.; Park, S. An insight into the interaction mode between CheB and chemoreceptor from two crystal structures of CheB methylesterase catalytic domain (2011), Biochem. Biophys. Res. Commun., 411, 69-75.